Simplified view of the TWEAK-Fn14 signalling pathway
Evaluation of Computationally Designed Peptides against TWEAK, a Cytokine of the Tumour Necrosis Factor Ligand Family. Miriam Badia-Villanueva, et al. Int J Mol Sci. 2021 Feb;22(3):1066. PMC7866087, Figure 3

Simplified view of the TWEAK-Fn14 signalling pathway. The selection of the probe genes to be monitored upon treatment with peptides and/or TWEAK was based on the analysis of Reactome [] and NetSlim [] databases, and a manual curation of TWEAK-Fn14 signalling pathway []. Downstream TWEAK-Fn14 activation complex, recruitment of the TRAF cofactor molecules, through NIK stabilization, engages ERSRP and non-canonical activation of NFkB. MAP3Ks cascades activation lead JNK (c-Jun N-terminal kinase) and engagement of p38 (MAPK14), which results in their translocation to the nucleus, wherein they modulate gene expression.

Possible Homo sapiens genes, matched automatically to the figure's text: TNFSF12, TNFRSF12A, TRAF2, ERN1, HSP90B1, NLK, MAPK14, MAPK11, MAPK13, MAPK12, MAPK8, MAPK9, MAPK10, NFKB2
